Reaction: NAD+ + 3alpha,7alpha,12alpha-Trihydroxy-5beta-cholanate <-> NADH + H+ + 3alpha,12alpha-Dihydroxy-7-oxo-5beta-cholanate (SABIO-RK)
KEGG Reaction: R02792
MetaNetX Reaction: MNXR147831
Rhea Reaction: 19412
MetaCyc Reaction: 7-ALPHA-HYDROXYSTEROID-DEH-RXN

Bacteroides fragilis: 7alpha-hydroxysteroid dehydrogenase (EC 1.1.1.159), hdhA (Q5LA59). Source: Degradation of steroids by intestinal bacteria. II. Enzymes catalysing the oxidoreduction of the 3 alpha-, 7 alpha- and 12 alpha-hydroxyl groups in cholic acid, and the dehydroxylation of the 7-hydroxyl group (PMID 4392598).
  - 3alpha,7alpha,12alpha-Trihydroxy-5beta-cholanate + NAD+ => NADH + 3alpha,12alpha-Dihydroxy-7-oxo-5beta-cholanate + H+; rate law Michaelis-Menten; pH 8.8, 22 °C; concentration(3alpha,7alpha,12alpha-Trihydroxy-5beta-cholanate) 4e-05 to 0.001 M, Km(3alpha,7alpha,12alpha-Trihydroxy-5beta-cholanate) 0.0003 M, concentration(NAD+) 0.000267 M
  - 3alpha,7alpha,12alpha-Trihydroxy-5beta-cholanate + NAD+ => H+ + 3alpha,12alpha-Dihydroxy-7-oxo-5beta-cholanate + NADH; rate law Michaelis-Menten; pH 7, 22 °C; concentration(NAD+) 0.000267 M, concentration(3alpha,7alpha,12alpha-Trihydroxy-5beta-cholanate) 4e-05 to 0.001 M, Km(3alpha,7alpha,12alpha-Trihydroxy-5beta-cholanate) 0.00057 M
  - 3alpha,7alpha,12alpha-Trihydroxy-5beta-cholanate + NAD+ => H+ + NADH + 3alpha,12alpha-Dihydroxy-7-oxo-5beta-cholanate; rate law Michaelis-Menten; pH 9.5, 22 °C; concentration(3alpha,7alpha,12alpha-Trihydroxy-5beta-cholanate) 4e-05 to 0.001 M, Km(3alpha,7alpha,12alpha-Trihydroxy-5beta-cholanate) 0.00025 M, concentration(NAD+) 0.000267 M
Bacteroides sp.: 7alpha-hydroxysteroid dehydrogenase (EC 1.1.1.159). Source: Degradation of steroids by intestinal bacteria. II. Enzymes catalysing the oxidoreduction of the 3 alpha-, 7 alpha- and 12 alpha-hydroxyl groups in cholic acid, and the dehydroxylation of the 7-hydroxyl group (PMID 4392598).
  - NAD+ + 3alpha,7alpha,12alpha-Trihydroxy-5beta-cholanate => 3alpha,12alpha-Dihydroxy-7-oxo-5beta-cholanate + NADH + H+; rate law Michaelis-Menten; pH 9.5, 22 °C; Km(3alpha,7alpha,12alpha-Trihydroxy-5beta-cholanate) 0.00017 M, concentration(NAD+) 0.000267 M, concentration(3alpha,7alpha,12alpha-Trihydroxy-5beta-cholanate) 4e-05 to 0.001 M
Comamonas testosteroni: 3alpha-hydroxysteroid dehydrogenase (B-specific) (EC 1.1.1.50), hsdA (P80702). Source: Functional expression, purification, and characterization of 3alpha-hydroxysteroid dehydrogenase/carbonyl reductase from Comamonas testosteroni (PMID 10833462).
  - 3alpha,7alpha,12alpha-Trihydroxy-5beta-cholanate + NAD+ => H+ + 3alpha,12alpha-Dihydroxy-7-oxo-5beta-cholanate + NADH; recombinant; pH 8.9; Km(3alpha,7alpha,12alpha-Trihydroxy-5beta-cholanate) 1.84e-05 M, Vmax 0.0004567 mol s^-1 g^-1, concentration(NAD+) 0.0002 M
Escherichia coli: 7alpha-hydroxysteroid dehydrogenase (EC 1.1.1.159). Source: Degradation of steroids by intestinal bacteria. II. Enzymes catalysing the oxidoreduction of the 3 alpha-, 7 alpha- and 12 alpha-hydroxyl groups in cholic acid, and the dehydroxylation of the 7-hydroxyl group (PMID 4392598).
  - 3alpha,7alpha,12alpha-Trihydroxy-5beta-cholanate + NAD+ => H+ + NADH + 3alpha,12alpha-Dihydroxy-7-oxo-5beta-cholanate; rate law Michaelis-Menten; pH 9.5, 22 °C; Km(3alpha,7alpha,12alpha-Trihydroxy-5beta-cholanate) 0.00024 M, concentration(3alpha,7alpha,12alpha-Trihydroxy-5beta-cholanate) 4e-05 to 0.001 M, concentration(NAD+) 0.000267 M